ECM14 (SGD:S000001174)
GO-CAM causal activity model. Organism: Saccharomyces cerevisiae S288C.

Annotated activities:
- ECM14 has zinc ion binding [PMID 30358795]